# Imagabalin (USAN/INN)
KEGG drug D09627

Properties
Formula: C9H19NO2
Exact mass: 173.1416
Mol weight: 173.25

Efficacy
Antianxiety

Comment
GABA derivative
Treatment of general anxiety disorder
Chemical structure group: DG01492

Cross-references
CAS: 610300-07-7
PubChem: 124490367
LigandBox: D09627
